Pathway: D-glycero-D-manno-heptose 7-phosphate biosynthesis
Organism: Helicobacter pylori (strain Shi470)

Class: Carbohydrate biosynthesis

Sub-pathway: D-glycero-alpha-D-manno-heptose 7-phosphate and D-glycero-beta-D-manno-heptose 7-phosphate from sedoheptulose 7-phosphate
Step 1 of 1: Phosphoheptose isomerase, gene gmhA (HPSH_02525), UniProt B2USX3, EC 5.3.1.28
  2 D-sedoheptulose 7-phosphate = D-glycero-alpha-D-manno-heptose 7-phosphate + D-glycero-beta-D-manno-heptose 7-phosphate [RHEA:27489]
  Cofactors: Zn(2+)
  Location: Cytoplasm
  Evidence for the pathway: by sequence model
